Curated chemical-gene interactions, Comparative Toxicogenomics Database (part 12 of 110)
Organism: Homo sapiens

- [NOG protein co-treated with Panobinostat co-treated with the compound co-treated with 4-(5-benzo(1,3)dioxol-5-yl-4-pyridin-2-yl-1H-imidazol-2-yl)benzamide] results in increased expression of C3ORF52 mRNA (PMID 27188386)
- [NOG protein co-treated with trichostatin A co-treated with the compound co-treated with 4-(5-benzo(1,3)dioxol-5-yl-4-pyridin-2-yl-1H-imidazol-2-yl)benzamide] results in increased expression of C3ORF52 mRNA (PMID 27188386)
- [NOG protein co-treated with Valproic Acid co-treated with the compound co-treated with 4-(5-benzo(1,3)dioxol-5-yl-4-pyridin-2-yl-1H-imidazol-2-yl)benzamide] results in increased expression of C3ORF52 mRNA (PMID 27188386)
- [NOG protein co-treated with Vorinostat co-treated with the compound co-treated with 4-(5-benzo(1,3)dioxol-5-yl-4-pyridin-2-yl-1H-imidazol-2-yl)benzamide] results in increased expression of C3ORF52 mRNA (PMID 27188386)
- [NOG protein co-treated with mercuric bromide co-treated with the compound co-treated with 4-(5-benzo(1,3)dioxol-5-yl-4-pyridin-2-yl-1H-imidazol-2-yl)benzamide] results in decreased expression of C3ORF70 mRNA (PMID 27188386)
- [NOG protein co-treated with p-Chloromercuribenzoic Acid co-treated with the compound co-treated with 4-(5-benzo(1,3)dioxol-5-yl-4-pyridin-2-yl-1H-imidazol-2-yl)benzamide] results in decreased expression of C3ORF70 mRNA (PMID 27188386)
- [NOG protein co-treated with Phenylmercuric Acetate co-treated with the compound co-treated with 4-(5-benzo(1,3)dioxol-5-yl-4-pyridin-2-yl-1H-imidazol-2-yl)benzamide] results in decreased expression of C3ORF70 mRNA (PMID 27188386)
- [NOG protein co-treated with Valproic Acid co-treated with the compound co-treated with 4-(5-benzo(1,3)dioxol-5-yl-4-pyridin-2-yl-1H-imidazol-2-yl)benzamide] results in increased expression of C3ORF70 mRNA (PMID 27188386)
- [NOG protein co-treated with Valproic Acid co-treated with the compound co-treated with 4-(5-benzo(1,3)dioxol-5-yl-4-pyridin-2-yl-1H-imidazol-2-yl)benzamide] results in increased expression of C4ORF33 mRNA (PMID 27188386)
- [NOG protein co-treated with entinostat co-treated with the compound co-treated with 4-(5-benzo(1,3)dioxol-5-yl-4-pyridin-2-yl-1H-imidazol-2-yl)benzamide] results in decreased expression of C5 mRNA (PMID 27188386)
- [NOG protein co-treated with entinostat co-treated with the compound co-treated with 4-(5-benzo(1,3)dioxol-5-yl-4-pyridin-2-yl-1H-imidazol-2-yl)benzamide] results in decreased expression of C5ORF24 mRNA (PMID 27188386)
- [NOG protein co-treated with trichostatin A co-treated with the compound co-treated with 4-(5-benzo(1,3)dioxol-5-yl-4-pyridin-2-yl-1H-imidazol-2-yl)benzamide] results in decreased expression of C5ORF24 mRNA (PMID 27188386)
- [NOG protein co-treated with Valproic Acid co-treated with the compound co-treated with 4-(5-benzo(1,3)dioxol-5-yl-4-pyridin-2-yl-1H-imidazol-2-yl)benzamide] results in decreased expression of C5ORF24 mRNA (PMID 27188386)
- [NOG protein co-treated with Valproic Acid co-treated with the compound co-treated with 4-(5-benzo(1,3)dioxol-5-yl-4-pyridin-2-yl-1H-imidazol-2-yl)benzamide] results in increased expression of C5ORF63 mRNA (PMID 27188386)
- [NOG protein co-treated with entinostat co-treated with the compound co-treated with 4-(5-benzo(1,3)dioxol-5-yl-4-pyridin-2-yl-1H-imidazol-2-yl)benzamide] results in increased expression of C6ORF132 mRNA (PMID 27188386)
- [NOG protein co-treated with Panobinostat co-treated with the compound co-treated with 4-(5-benzo(1,3)dioxol-5-yl-4-pyridin-2-yl-1H-imidazol-2-yl)benzamide] results in decreased expression of C6ORF141 mRNA (PMID 27188386)
- [NOG protein co-treated with Phenylmercuric Acetate co-treated with the compound co-treated with 4-(5-benzo(1,3)dioxol-5-yl-4-pyridin-2-yl-1H-imidazol-2-yl)benzamide] results in decreased expression of C6ORF141 mRNA (PMID 27188386)
- [NOG protein co-treated with trichostatin A co-treated with the compound co-treated with 4-(5-benzo(1,3)dioxol-5-yl-4-pyridin-2-yl-1H-imidazol-2-yl)benzamide] results in decreased expression of C6ORF141 mRNA (PMID 27188386)
- [NOG protein co-treated with Valproic Acid co-treated with the compound co-treated with 4-(5-benzo(1,3)dioxol-5-yl-4-pyridin-2-yl-1H-imidazol-2-yl)benzamide] results in decreased expression of C6ORF141 mRNA (PMID 27188386)
- [NOG protein co-treated with belinostat co-treated with the compound co-treated with 4-(5-benzo(1,3)dioxol-5-yl-4-pyridin-2-yl-1H-imidazol-2-yl)benzamide] results in increased expression of C8ORF34 mRNA (PMID 27188386)
- [NOG protein co-treated with entinostat co-treated with the compound co-treated with 4-(5-benzo(1,3)dioxol-5-yl-4-pyridin-2-yl-1H-imidazol-2-yl)benzamide] results in increased expression of C8ORF34 mRNA (PMID 27188386)
- [NOG protein co-treated with Panobinostat co-treated with the compound co-treated with 4-(5-benzo(1,3)dioxol-5-yl-4-pyridin-2-yl-1H-imidazol-2-yl)benzamide] results in increased expression of C8ORF34 mRNA (PMID 27188386)
- [NOG protein co-treated with trichostatin A co-treated with the compound co-treated with 4-(5-benzo(1,3)dioxol-5-yl-4-pyridin-2-yl-1H-imidazol-2-yl)benzamide] results in increased expression of C8ORF34 mRNA (PMID 27188386)
- [NOG protein co-treated with Valproic Acid co-treated with the compound co-treated with 4-(5-benzo(1,3)dioxol-5-yl-4-pyridin-2-yl-1H-imidazol-2-yl)benzamide] results in increased expression of C8ORF34 mRNA (PMID 27188386)
- [NOG protein co-treated with Vorinostat co-treated with the compound co-treated with 4-(5-benzo(1,3)dioxol-5-yl-4-pyridin-2-yl-1H-imidazol-2-yl)benzamide] results in increased expression of C8ORF34 mRNA (PMID 27188386)
- [NOG protein co-treated with belinostat co-treated with the compound co-treated with 4-(5-benzo(1,3)dioxol-5-yl-4-pyridin-2-yl-1H-imidazol-2-yl)benzamide] results in increased expression of C8ORF34-AS1 mRNA (PMID 27188386)
- [NOG protein co-treated with entinostat co-treated with the compound co-treated with 4-(5-benzo(1,3)dioxol-5-yl-4-pyridin-2-yl-1H-imidazol-2-yl)benzamide] results in increased expression of C8ORF34-AS1 mRNA (PMID 27188386)
- [NOG protein co-treated with Panobinostat co-treated with the compound co-treated with 4-(5-benzo(1,3)dioxol-5-yl-4-pyridin-2-yl-1H-imidazol-2-yl)benzamide] results in increased expression of C8ORF34-AS1 mRNA (PMID 27188386)
- [NOG protein co-treated with Phenylmercuric Acetate co-treated with the compound co-treated with 4-(5-benzo(1,3)dioxol-5-yl-4-pyridin-2-yl-1H-imidazol-2-yl)benzamide] results in decreased expression of C8ORF34-AS1 mRNA (PMID 27188386)
- [NOG protein co-treated with trichostatin A co-treated with the compound co-treated with 4-(5-benzo(1,3)dioxol-5-yl-4-pyridin-2-yl-1H-imidazol-2-yl)benzamide] results in increased expression of C8ORF34-AS1 mRNA (PMID 27188386)
- [NOG protein co-treated with entinostat co-treated with the compound co-treated with 4-(5-benzo(1,3)dioxol-5-yl-4-pyridin-2-yl-1H-imidazol-2-yl)benzamide] results in decreased expression of C8ORF76 mRNA (PMID 27188386)
- [NOG protein co-treated with Phenylmercuric Acetate co-treated with the compound co-treated with 4-(5-benzo(1,3)dioxol-5-yl-4-pyridin-2-yl-1H-imidazol-2-yl)benzamide] results in decreased expression of C8ORF76 mRNA (PMID 27188386)
- [NOG protein co-treated with trichostatin A co-treated with the compound co-treated with 4-(5-benzo(1,3)dioxol-5-yl-4-pyridin-2-yl-1H-imidazol-2-yl)benzamide] results in decreased expression of C8ORF76 mRNA (PMID 27188386)
- [NOG protein co-treated with Phenylmercuric Acetate co-treated with the compound co-treated with 4-(5-benzo(1,3)dioxol-5-yl-4-pyridin-2-yl-1H-imidazol-2-yl)benzamide] results in decreased expression of C8ORF88 mRNA (PMID 27188386)
- [NOG protein co-treated with Phenylmercuric Acetate co-treated with the compound co-treated with 4-(5-benzo(1,3)dioxol-5-yl-4-pyridin-2-yl-1H-imidazol-2-yl)benzamide] results in decreased expression of C9ORF40 mRNA (PMID 27188386)
- [NOG protein co-treated with entinostat co-treated with the compound co-treated with 4-(5-benzo(1,3)dioxol-5-yl-4-pyridin-2-yl-1H-imidazol-2-yl)benzamide] results in decreased expression of C9ORF72 mRNA (PMID 27188386)
- [NOG protein co-treated with Panobinostat co-treated with the compound co-treated with 4-(5-benzo(1,3)dioxol-5-yl-4-pyridin-2-yl-1H-imidazol-2-yl)benzamide] results in decreased expression of C9ORF72 mRNA (PMID 27188386)
- [NOG protein co-treated with p-Chloromercuribenzoic Acid co-treated with the compound co-treated with 4-(5-benzo(1,3)dioxol-5-yl-4-pyridin-2-yl-1H-imidazol-2-yl)benzamide] results in decreased expression of C9ORF72 mRNA (PMID 27188386)
- [NOG protein co-treated with trichostatin A co-treated with the compound co-treated with 4-(5-benzo(1,3)dioxol-5-yl-4-pyridin-2-yl-1H-imidazol-2-yl)benzamide] results in decreased expression of C9ORF72 mRNA (PMID 27188386)
- [NOG protein co-treated with Valproic Acid co-treated with the compound co-treated with 4-(5-benzo(1,3)dioxol-5-yl-4-pyridin-2-yl-1H-imidazol-2-yl)benzamide] results in decreased expression of C9ORF72 mRNA (PMID 27188386)
- [NOG protein co-treated with Vorinostat co-treated with the compound co-treated with 4-(5-benzo(1,3)dioxol-5-yl-4-pyridin-2-yl-1H-imidazol-2-yl)benzamide] results in increased expression of C9ORF85 mRNA (PMID 27188386)
- [NOG protein co-treated with Phenylmercuric Acetate co-treated with the compound co-treated with 4-(5-benzo(1,3)dioxol-5-yl-4-pyridin-2-yl-1H-imidazol-2-yl)benzamide] results in increased expression of CA10 mRNA (PMID 27188386)
- [NOG protein co-treated with Vorinostat co-treated with the compound co-treated with 4-(5-benzo(1,3)dioxol-5-yl-4-pyridin-2-yl-1H-imidazol-2-yl)benzamide] results in increased expression of CA10 mRNA (PMID 27188386)
- [NOG protein co-treated with Valproic Acid co-treated with the compound co-treated with 4-(5-benzo(1,3)dioxol-5-yl-4-pyridin-2-yl-1H-imidazol-2-yl)benzamide] results in decreased expression of CA11 mRNA (PMID 27188386)
- [NOG protein co-treated with entinostat co-treated with the compound co-treated with 4-(5-benzo(1,3)dioxol-5-yl-4-pyridin-2-yl-1H-imidazol-2-yl)benzamide] results in increased expression of CA12 mRNA (PMID 27188386)
- [NOG protein co-treated with Panobinostat co-treated with the compound co-treated with 4-(5-benzo(1,3)dioxol-5-yl-4-pyridin-2-yl-1H-imidazol-2-yl)benzamide] results in increased expression of CA12 mRNA (PMID 27188386)
- [NOG protein co-treated with Valproic Acid co-treated with the compound co-treated with 4-(5-benzo(1,3)dioxol-5-yl-4-pyridin-2-yl-1H-imidazol-2-yl)benzamide] results in increased expression of CA12 mRNA (PMID 27188386)
- [NOG protein co-treated with entinostat co-treated with the compound co-treated with 4-(5-benzo(1,3)dioxol-5-yl-4-pyridin-2-yl-1H-imidazol-2-yl)benzamide] results in increased expression of CA13 mRNA (PMID 27188386)
- [NOG protein co-treated with mercuric bromide co-treated with the compound co-treated with 4-(5-benzo(1,3)dioxol-5-yl-4-pyridin-2-yl-1H-imidazol-2-yl)benzamide] results in increased expression of CA13 mRNA (PMID 27188386)
- [NOG protein co-treated with Panobinostat co-treated with the compound co-treated with 4-(5-benzo(1,3)dioxol-5-yl-4-pyridin-2-yl-1H-imidazol-2-yl)benzamide] results in increased expression of CA13 mRNA (PMID 27188386)
- [NOG protein co-treated with p-Chloromercuribenzoic Acid co-treated with the compound co-treated with 4-(5-benzo(1,3)dioxol-5-yl-4-pyridin-2-yl-1H-imidazol-2-yl)benzamide] results in increased expression of CA13 mRNA (PMID 27188386)
- [NOG protein co-treated with Phenylmercuric Acetate co-treated with the compound co-treated with 4-(5-benzo(1,3)dioxol-5-yl-4-pyridin-2-yl-1H-imidazol-2-yl)benzamide] results in increased expression of CA13 mRNA (PMID 27188386)
- [NOG protein co-treated with Valproic Acid co-treated with the compound co-treated with 4-(5-benzo(1,3)dioxol-5-yl-4-pyridin-2-yl-1H-imidazol-2-yl)benzamide] results in increased expression of CA13 mRNA (PMID 27188386)
- [NOG protein co-treated with Valproic Acid co-treated with the compound co-treated with 4-(5-benzo(1,3)dioxol-5-yl-4-pyridin-2-yl-1H-imidazol-2-yl)benzamide] results in decreased expression of CA14 mRNA (PMID 27188386)
- [NOG protein co-treated with trichostatin A co-treated with the compound co-treated with 4-(5-benzo(1,3)dioxol-5-yl-4-pyridin-2-yl-1H-imidazol-2-yl)benzamide] results in increased expression of CA3 mRNA (PMID 27188386)
- [NOG protein co-treated with Valproic Acid co-treated with the compound co-treated with 4-(5-benzo(1,3)dioxol-5-yl-4-pyridin-2-yl-1H-imidazol-2-yl)benzamide] results in increased expression of CA3 mRNA (PMID 27188386)
- [NOG protein co-treated with Vorinostat co-treated with the compound co-treated with 4-(5-benzo(1,3)dioxol-5-yl-4-pyridin-2-yl-1H-imidazol-2-yl)benzamide] results in increased expression of CA3 mRNA (PMID 27188386)
- [NOG protein co-treated with mercuric bromide co-treated with the compound co-treated with 4-(5-benzo(1,3)dioxol-5-yl-4-pyridin-2-yl-1H-imidazol-2-yl)benzamide] results in decreased expression of CA4 mRNA (PMID 27188386)
- [NOG protein co-treated with Panobinostat co-treated with the compound co-treated with 4-(5-benzo(1,3)dioxol-5-yl-4-pyridin-2-yl-1H-imidazol-2-yl)benzamide] results in decreased expression of CA4 mRNA (PMID 27188386)
- [NOG protein co-treated with Phenylmercuric Acetate co-treated with the compound co-treated with 4-(5-benzo(1,3)dioxol-5-yl-4-pyridin-2-yl-1H-imidazol-2-yl)benzamide] results in decreased expression of CA4 mRNA (PMID 27188386)
- [NOG protein co-treated with trichostatin A co-treated with the compound co-treated with 4-(5-benzo(1,3)dioxol-5-yl-4-pyridin-2-yl-1H-imidazol-2-yl)benzamide] results in decreased expression of CA4 mRNA (PMID 27188386)
- [NOG protein co-treated with Valproic Acid co-treated with the compound co-treated with 4-(5-benzo(1,3)dioxol-5-yl-4-pyridin-2-yl-1H-imidazol-2-yl)benzamide] results in decreased expression of CA4 mRNA (PMID 27188386)
- [NOG protein co-treated with Vorinostat co-treated with the compound co-treated with 4-(5-benzo(1,3)dioxol-5-yl-4-pyridin-2-yl-1H-imidazol-2-yl)benzamide] results in decreased expression of CA4 mRNA (PMID 27188386)
- [NOG protein co-treated with Panobinostat co-treated with the compound co-treated with 4-(5-benzo(1,3)dioxol-5-yl-4-pyridin-2-yl-1H-imidazol-2-yl)benzamide] results in increased expression of CA8 mRNA (PMID 27188386)
- [NOG protein co-treated with Phenylmercuric Acetate co-treated with the compound co-treated with 4-(5-benzo(1,3)dioxol-5-yl-4-pyridin-2-yl-1H-imidazol-2-yl)benzamide] results in increased expression of CA8 mRNA (PMID 27188386)
- [NOG protein co-treated with Valproic Acid co-treated with the compound co-treated with 4-(5-benzo(1,3)dioxol-5-yl-4-pyridin-2-yl-1H-imidazol-2-yl)benzamide] results in increased expression of CA8 mRNA (PMID 27188386)
- [NOG protein co-treated with mercuric bromide co-treated with the compound co-treated with 4-(5-benzo(1,3)dioxol-5-yl-4-pyridin-2-yl-1H-imidazol-2-yl)benzamide] results in increased expression of CAB39L mRNA (PMID 27188386)
- [NOG protein co-treated with Phenylmercuric Acetate co-treated with the compound co-treated with 4-(5-benzo(1,3)dioxol-5-yl-4-pyridin-2-yl-1H-imidazol-2-yl)benzamide] results in increased expression of CAB39L mRNA (PMID 27188386)
- [NOG protein co-treated with Valproic Acid co-treated with the compound co-treated with 4-(5-benzo(1,3)dioxol-5-yl-4-pyridin-2-yl-1H-imidazol-2-yl)benzamide] results in increased expression of CAB39L mRNA (PMID 27188386)
- [NOG protein co-treated with Valproic Acid co-treated with the compound co-treated with 4-(5-benzo(1,3)dioxol-5-yl-4-pyridin-2-yl-1H-imidazol-2-yl)benzamide] results in decreased expression of CABS1 mRNA (PMID 27188386)
- [NOG protein co-treated with Vorinostat co-treated with the compound co-treated with 4-(5-benzo(1,3)dioxol-5-yl-4-pyridin-2-yl-1H-imidazol-2-yl)benzamide] results in increased expression of CABS1 mRNA (PMID 27188386)
- [NOG protein co-treated with p-Chloromercuribenzoic Acid co-treated with the compound co-treated with 4-(5-benzo(1,3)dioxol-5-yl-4-pyridin-2-yl-1H-imidazol-2-yl)benzamide] results in increased expression of CABYR mRNA (PMID 27188386)
- [NOG protein co-treated with Phenylmercuric Acetate co-treated with the compound co-treated with 4-(5-benzo(1,3)dioxol-5-yl-4-pyridin-2-yl-1H-imidazol-2-yl)benzamide] results in increased expression of CABYR mRNA (PMID 27188386)
- [NOG protein co-treated with mercuric bromide co-treated with the compound co-treated with 4-(5-benzo(1,3)dioxol-5-yl-4-pyridin-2-yl-1H-imidazol-2-yl)benzamide] results in decreased expression of CACHD1 mRNA (PMID 27188386)
- [NOG protein co-treated with trichostatin A co-treated with the compound co-treated with 4-(5-benzo(1,3)dioxol-5-yl-4-pyridin-2-yl-1H-imidazol-2-yl)benzamide] results in decreased expression of CACHD1 mRNA (PMID 27188386)
- [NOG protein co-treated with Valproic Acid co-treated with the compound co-treated with 4-(5-benzo(1,3)dioxol-5-yl-4-pyridin-2-yl-1H-imidazol-2-yl)benzamide] results in decreased expression of CACHD1 mRNA (PMID 27188386)
- [NOG protein co-treated with Phenylmercuric Acetate co-treated with the compound co-treated with 4-(5-benzo(1,3)dioxol-5-yl-4-pyridin-2-yl-1H-imidazol-2-yl)benzamide] results in decreased expression of CACNA1A mRNA (PMID 27188386)
- [NOG protein co-treated with Vorinostat co-treated with the compound co-treated with 4-(5-benzo(1,3)dioxol-5-yl-4-pyridin-2-yl-1H-imidazol-2-yl)benzamide] results in increased expression of CACNA1A mRNA (PMID 27188386)
- [NOG protein co-treated with Phenylmercuric Acetate co-treated with the compound co-treated with 4-(5-benzo(1,3)dioxol-5-yl-4-pyridin-2-yl-1H-imidazol-2-yl)benzamide] results in decreased expression of CACNA1B mRNA (PMID 27188386)
- [NOG protein co-treated with Valproic Acid co-treated with the compound co-treated with 4-(5-benzo(1,3)dioxol-5-yl-4-pyridin-2-yl-1H-imidazol-2-yl)benzamide] results in increased expression of CACNA1B mRNA (PMID 27188386)
- [NOG protein co-treated with Valproic Acid co-treated with the compound co-treated with 4-(5-benzo(1,3)dioxol-5-yl-4-pyridin-2-yl-1H-imidazol-2-yl)benzamide] results in increased expression of CACNA1G mRNA (PMID 27188386)
- [NOG protein co-treated with entinostat co-treated with the compound co-treated with 4-(5-benzo(1,3)dioxol-5-yl-4-pyridin-2-yl-1H-imidazol-2-yl)benzamide] results in increased expression of CACNA2D1 mRNA (PMID 27188386)
- [NOG protein co-treated with Panobinostat co-treated with the compound co-treated with 4-(5-benzo(1,3)dioxol-5-yl-4-pyridin-2-yl-1H-imidazol-2-yl)benzamide] results in increased expression of CACNA2D1 mRNA (PMID 27188386)
- [NOG protein co-treated with Phenylmercuric Acetate co-treated with the compound co-treated with 4-(5-benzo(1,3)dioxol-5-yl-4-pyridin-2-yl-1H-imidazol-2-yl)benzamide] results in increased expression of CACNA2D1 mRNA (PMID 27188386)
- [NOG protein co-treated with trichostatin A co-treated with the compound co-treated with 4-(5-benzo(1,3)dioxol-5-yl-4-pyridin-2-yl-1H-imidazol-2-yl)benzamide] results in increased expression of CACNA2D1 mRNA (PMID 27188386)
- [NOG protein co-treated with Valproic Acid co-treated with the compound co-treated with 4-(5-benzo(1,3)dioxol-5-yl-4-pyridin-2-yl-1H-imidazol-2-yl)benzamide] results in increased expression of CACNA2D1 mRNA (PMID 27188386)
- [NOG protein co-treated with Vorinostat co-treated with the compound co-treated with 4-(5-benzo(1,3)dioxol-5-yl-4-pyridin-2-yl-1H-imidazol-2-yl)benzamide] results in increased expression of CACNA2D1 mRNA (PMID 27188386)
- [NOG protein co-treated with Phenylmercuric Acetate co-treated with the compound co-treated with 4-(5-benzo(1,3)dioxol-5-yl-4-pyridin-2-yl-1H-imidazol-2-yl)benzamide] results in decreased expression of CACNA2D2 mRNA (PMID 27188386)
- [NOG protein co-treated with Valproic Acid co-treated with the compound co-treated with 4-(5-benzo(1,3)dioxol-5-yl-4-pyridin-2-yl-1H-imidazol-2-yl)benzamide] results in increased expression of CACNA2D3 mRNA (PMID 27188386)
- [NOG protein co-treated with trichostatin A co-treated with the compound co-treated with 4-(5-benzo(1,3)dioxol-5-yl-4-pyridin-2-yl-1H-imidazol-2-yl)benzamide] results in decreased expression of CACNA2D4 mRNA (PMID 27188386)
- [NOG protein co-treated with Valproic Acid co-treated with the compound co-treated with 4-(5-benzo(1,3)dioxol-5-yl-4-pyridin-2-yl-1H-imidazol-2-yl)benzamide] results in decreased expression of CACNA2D4 mRNA (PMID 27188386)
- [NOG protein co-treated with entinostat co-treated with the compound co-treated with 4-(5-benzo(1,3)dioxol-5-yl-4-pyridin-2-yl-1H-imidazol-2-yl)benzamide] results in decreased expression of CACNB2 mRNA (PMID 27188386)
- [NOG protein co-treated with mercuric bromide co-treated with the compound co-treated with 4-(5-benzo(1,3)dioxol-5-yl-4-pyridin-2-yl-1H-imidazol-2-yl)benzamide] results in decreased expression of CACNB2 mRNA (PMID 27188386)
- [NOG protein co-treated with Panobinostat co-treated with the compound co-treated with 4-(5-benzo(1,3)dioxol-5-yl-4-pyridin-2-yl-1H-imidazol-2-yl)benzamide] results in decreased expression of CACNB2 mRNA (PMID 27188386)
- [NOG protein co-treated with p-Chloromercuribenzoic Acid co-treated with the compound co-treated with 4-(5-benzo(1,3)dioxol-5-yl-4-pyridin-2-yl-1H-imidazol-2-yl)benzamide] results in decreased expression of CACNB2 mRNA (PMID 27188386)
- [NOG protein co-treated with Phenylmercuric Acetate co-treated with the compound co-treated with 4-(5-benzo(1,3)dioxol-5-yl-4-pyridin-2-yl-1H-imidazol-2-yl)benzamide] results in decreased expression of CACNB2 mRNA (PMID 27188386)
- [NOG protein co-treated with mercuric bromide co-treated with the compound co-treated with 4-(5-benzo(1,3)dioxol-5-yl-4-pyridin-2-yl-1H-imidazol-2-yl)benzamide] results in increased expression of CADM2 mRNA (PMID 27188386)
- [NOG protein co-treated with Phenylmercuric Acetate co-treated with the compound co-treated with 4-(5-benzo(1,3)dioxol-5-yl-4-pyridin-2-yl-1H-imidazol-2-yl)benzamide] results in increased expression of CADM2 mRNA (PMID 27188386)
- [NOG protein co-treated with Valproic Acid co-treated with the compound co-treated with 4-(5-benzo(1,3)dioxol-5-yl-4-pyridin-2-yl-1H-imidazol-2-yl)benzamide] results in increased expression of CADM2 mRNA (PMID 27188386)
- [NOG protein co-treated with Vorinostat co-treated with the compound co-treated with 4-(5-benzo(1,3)dioxol-5-yl-4-pyridin-2-yl-1H-imidazol-2-yl)benzamide] results in increased expression of CADM2 mRNA (PMID 27188386)
- [NOG protein co-treated with entinostat co-treated with the compound co-treated with 4-(5-benzo(1,3)dioxol-5-yl-4-pyridin-2-yl-1H-imidazol-2-yl)benzamide] results in decreased expression of CADM4 mRNA (PMID 27188386)
- [NOG protein co-treated with Panobinostat co-treated with the compound co-treated with 4-(5-benzo(1,3)dioxol-5-yl-4-pyridin-2-yl-1H-imidazol-2-yl)benzamide] results in decreased expression of CADM4 mRNA (PMID 27188386)
- [NOG protein co-treated with trichostatin A co-treated with the compound co-treated with 4-(5-benzo(1,3)dioxol-5-yl-4-pyridin-2-yl-1H-imidazol-2-yl)benzamide] results in decreased expression of CADM4 mRNA (PMID 27188386)
- [NOG protein co-treated with Valproic Acid co-treated with the compound co-treated with 4-(5-benzo(1,3)dioxol-5-yl-4-pyridin-2-yl-1H-imidazol-2-yl)benzamide] results in decreased expression of CADM4 mRNA (PMID 27188386)
- [NOG protein co-treated with Valproic Acid co-treated with the compound co-treated with 4-(5-benzo(1,3)dioxol-5-yl-4-pyridin-2-yl-1H-imidazol-2-yl)benzamide] results in decreased expression of CADPS mRNA (PMID 27188386)
- [NOG protein co-treated with Vorinostat co-treated with the compound co-treated with 4-(5-benzo(1,3)dioxol-5-yl-4-pyridin-2-yl-1H-imidazol-2-yl)benzamide] results in increased expression of CADPS mRNA (PMID 27188386)
- [NOG protein co-treated with trichostatin A co-treated with the compound co-treated with 4-(5-benzo(1,3)dioxol-5-yl-4-pyridin-2-yl-1H-imidazol-2-yl)benzamide] results in decreased expression of CADPS2 mRNA (PMID 27188386)
- [NOG protein co-treated with entinostat co-treated with the compound co-treated with 4-(5-benzo(1,3)dioxol-5-yl-4-pyridin-2-yl-1H-imidazol-2-yl)benzamide] results in increased expression of CALB1 mRNA (PMID 27188386)
- [NOG protein co-treated with mercuric bromide co-treated with the compound co-treated with 4-(5-benzo(1,3)dioxol-5-yl-4-pyridin-2-yl-1H-imidazol-2-yl)benzamide] results in increased expression of CALB1 mRNA (PMID 27188386)
- [NOG protein co-treated with Phenylmercuric Acetate co-treated with the compound co-treated with 4-(5-benzo(1,3)dioxol-5-yl-4-pyridin-2-yl-1H-imidazol-2-yl)benzamide] results in increased expression of CALB1 mRNA (PMID 27188386)
- [NOG protein co-treated with Panobinostat co-treated with the compound co-treated with 4-(5-benzo(1,3)dioxol-5-yl-4-pyridin-2-yl-1H-imidazol-2-yl)benzamide] results in increased expression of CALB2 mRNA (PMID 27188386)
- [NOG protein co-treated with entinostat co-treated with the compound co-treated with 4-(5-benzo(1,3)dioxol-5-yl-4-pyridin-2-yl-1H-imidazol-2-yl)benzamide] results in increased expression of CALCA mRNA (PMID 27188386)
- [NOG protein co-treated with Panobinostat co-treated with the compound co-treated with 4-(5-benzo(1,3)dioxol-5-yl-4-pyridin-2-yl-1H-imidazol-2-yl)benzamide] results in increased expression of CALCA mRNA (PMID 27188386)
- [NOG protein co-treated with trichostatin A co-treated with the compound co-treated with 4-(5-benzo(1,3)dioxol-5-yl-4-pyridin-2-yl-1H-imidazol-2-yl)benzamide] results in increased expression of CALCA mRNA (PMID 27188386)
- [NOG protein co-treated with Valproic Acid co-treated with the compound co-treated with 4-(5-benzo(1,3)dioxol-5-yl-4-pyridin-2-yl-1H-imidazol-2-yl)benzamide] results in increased expression of CALCA mRNA (PMID 27188386)
- [NOG protein co-treated with Vorinostat co-treated with the compound co-treated with 4-(5-benzo(1,3)dioxol-5-yl-4-pyridin-2-yl-1H-imidazol-2-yl)benzamide] results in increased expression of CALCA mRNA (PMID 27188386)
- [NOG protein co-treated with Valproic Acid co-treated with the compound co-treated with 4-(5-benzo(1,3)dioxol-5-yl-4-pyridin-2-yl-1H-imidazol-2-yl)benzamide] results in increased expression of CALCB mRNA (PMID 27188386)
- [NOG protein co-treated with Vorinostat co-treated with the compound co-treated with 4-(5-benzo(1,3)dioxol-5-yl-4-pyridin-2-yl-1H-imidazol-2-yl)benzamide] results in increased expression of CALCB mRNA (PMID 27188386)
- [NOG protein co-treated with Valproic Acid co-treated with the compound co-treated with 4-(5-benzo(1,3)dioxol-5-yl-4-pyridin-2-yl-1H-imidazol-2-yl)benzamide] results in increased expression of CALCRL mRNA (PMID 27188386)
- [NOG protein co-treated with Vorinostat co-treated with the compound co-treated with 4-(5-benzo(1,3)dioxol-5-yl-4-pyridin-2-yl-1H-imidazol-2-yl)benzamide] results in increased expression of CALCRL mRNA (PMID 27188386)
- [NOG protein co-treated with methylmercuric chloride co-treated with the compound co-treated with 4-(5-benzo(1,3)dioxol-5-yl-4-pyridin-2-yl-1H-imidazol-2-yl)benzamide] results in increased expression of CALD1 mRNA (PMID 27188386)
- [NOG protein co-treated with Phenylmercuric Acetate co-treated with the compound co-treated with 4-(5-benzo(1,3)dioxol-5-yl-4-pyridin-2-yl-1H-imidazol-2-yl)benzamide] results in decreased expression of CALD1 mRNA (PMID 27188386)
- [NOG protein co-treated with Phenylmercuric Acetate co-treated with the compound co-treated with 4-(5-benzo(1,3)dioxol-5-yl-4-pyridin-2-yl-1H-imidazol-2-yl)benzamide] results in increased expression of CALD1 mRNA (PMID 27188386)
- [NOG protein co-treated with Valproic Acid co-treated with the compound co-treated with 4-(5-benzo(1,3)dioxol-5-yl-4-pyridin-2-yl-1H-imidazol-2-yl)benzamide] results in increased expression of CALD1 mRNA (PMID 27188386)
- [NOG protein co-treated with Phenylmercuric Acetate co-treated with the compound co-treated with 4-(5-benzo(1,3)dioxol-5-yl-4-pyridin-2-yl-1H-imidazol-2-yl)benzamide] results in increased expression of CALHM5 mRNA (PMID 27188386)
- [NOG protein co-treated with Valproic Acid co-treated with the compound co-treated with 4-(5-benzo(1,3)dioxol-5-yl-4-pyridin-2-yl-1H-imidazol-2-yl)benzamide] results in increased expression of CALHM5 mRNA (PMID 27188386)
- [NOG protein co-treated with Phenylmercuric Acetate co-treated with the compound co-treated with 4-(5-benzo(1,3)dioxol-5-yl-4-pyridin-2-yl-1H-imidazol-2-yl)benzamide] results in increased expression of CALHM6 mRNA (PMID 27188386)
- [NOG protein co-treated with Valproic Acid co-treated with the compound co-treated with 4-(5-benzo(1,3)dioxol-5-yl-4-pyridin-2-yl-1H-imidazol-2-yl)benzamide] results in increased expression of CALM1 mRNA (PMID 27188386)
- [NOG protein co-treated with belinostat co-treated with the compound co-treated with 4-(5-benzo(1,3)dioxol-5-yl-4-pyridin-2-yl-1H-imidazol-2-yl)benzamide] results in decreased expression of CALML4 mRNA (PMID 27188386)
- [NOG protein co-treated with entinostat co-treated with the compound co-treated with 4-(5-benzo(1,3)dioxol-5-yl-4-pyridin-2-yl-1H-imidazol-2-yl)benzamide] results in decreased expression of CALML4 mRNA (PMID 27188386)
- [NOG protein co-treated with Phenylmercuric Acetate co-treated with the compound co-treated with 4-(5-benzo(1,3)dioxol-5-yl-4-pyridin-2-yl-1H-imidazol-2-yl)benzamide] results in decreased expression of CALML4 mRNA (PMID 27188386)
- [NOG protein co-treated with Thimerosal co-treated with the compound co-treated with 4-(5-benzo(1,3)dioxol-5-yl-4-pyridin-2-yl-1H-imidazol-2-yl)benzamide] results in increased expression of CALML4 mRNA (PMID 27188386)
- [NOG protein co-treated with Valproic Acid co-treated with the compound co-treated with 4-(5-benzo(1,3)dioxol-5-yl-4-pyridin-2-yl-1H-imidazol-2-yl)benzamide] results in decreased expression of CALML4 mRNA (PMID 27188386)

Compound: dorsomorphin (MeSH C516138)
